MNXR191208: D-glucose:NADP+ 1-oxidoreductase

Reaction: D-glucono-1,4-lactone + H(+) + NADPH = D-glucose + NADP(+)
Mass and charge balanced.
EC numbers: 1.1.1.119 (glucose 1-dehydrogenase (NADP(+))); 1.1.1.179 (D-xylose 1-dehydrogenase (NADP(+), D-xylono-1,5-lactone-forming))

The same reaction in each source database:
- KEGG R00301 (D-glucose:NADP+ 1-oxidoreductase): D-Glucose + NADP+ <=> D-Glucono-1,4-lactone + NADPH + H+
- SABIO-RK 794: NADP+ + D-Glucose = H+ + NADPH + D-Glucono-1,4-lactone
- ModelSEED rxn00218 (D-Glucose:NADP+ 1-oxidoreductase; R00301): NADP + D-Glucose = NADPH + H+ + D-Glucono-1,4-lactone
